GCHFR: pathway-derived functional interactions
Reactome functional interaction network. Organism: Homo sapiens.

- GCHFR is functionally linked, without direction, to [same complex, same reaction, shared input] GCH1.